Inactive Dual specificity mitogen-activated protein kinase kinase 2 (Dual specificity mitogen-activated protein kinase kinase 2, MAP2K2, UniProt P36507)

Organism: Homo sapiens
EC: 2.7.12.2

Reactions it takes part in:
Inactive Dual specificity mitogen-activated protein kinase kinase 2 => Active Dual specificity mitogen-activated protein kinase kinase 2; catalysed by RAF proto-oncogene serine/threonine-protein kinase recruited by GTPase HRas
Inactive Dual specificity mitogen-activated protein kinase kinase 2 => Mitogen-activated protein kinase 3

Function:
Catalyzes the concomitant phosphorylation of a threonine and a tyrosine residue in a Thr-Glu-Tyr sequence located in MAP kinases. Activates the ERK1 and ERK2 MAP kinases